Text mining of the figure suggests these Homo sapiens genes: NME2, HT, TH

Caption: As discussed in the preceding sections, the catalytic activation method using HNTf2 allows efficient borylation with optimal substrates such as 22. In other, less hindered aliphatic examples, the catalytic process does not go to completion, suggesting some form of product inhibition of the catalytic cycle, or a dead end decomposition pathway perhaps involving the product borenium cations. The reasons for this behavior remain unexplained in the aliphatic borylations, and the potential for retrohydroboration may be partly responsible for unknown decomposition or disproportionation events that interfere with catalyst turnover. On the other hand, aromatic borylations should be less prone to complications under catalytic conditions. The product borenium cations are somewhat more stabilized due to their “bora-benzylic” nature, involving delocalization between the aromatic π-system and the planar tricoordinate boron. Furthermore, the aromatic borylation products are incapable of undergoing retrohydroboration. Based on these considerations, we tested the catalytic activation method with the simple N,N-dimethylbenzylamine borane 1 (), and were pleased to find that >90% of the known borylation product 37 was formed after reductive quenching. Evidently, an efficient catalytic cycle is possible.
Paper: Electrophilic C–H Borylation and Related Reactions of B–H Boron Cations. Aleksandrs Prokofjevs, et al. Organometallics. ;32(22):10.1021/om400651p. PMC3857329, S3
Pathway figure: As discussed in the preceding sections, the catalytic activation method using HNTf2 allows efficient borylation with optimal substrates such as 22
